Reaction: NADH (MNXM10) + H(+) (MNXM1) + (S)-1-phenylethanol (MNXM730053) + O2 (MNXM735438) = acetophenone (MNXM1719) + NAD(+) (MNXM8) + 2 H2O (WATER)
Mass and charge balanced.
Compounds:
- NADH (MNXM10; chebi:57945), C21H27N7O14P2, charge -2, SMILES NC(=O)C1=CN([C@@H]2O[C@H](COP(=O)([O-])OP(=O)([O-])OC[C@H]3O[C@@H](N4C=NC5=C4N=CN=C5N)[C@H](O)[C@@H]3O)[C@@H](O)[C@H]2O)C=CC1
- H(+) (MNXM1; mnx:PROTON), H, charge 1, SMILES [H+]
- (S)-1-phenylethanol (MNXM730053; chebi:16346), C8H10O, charge 0, SMILES C[C@H](O)C1=CC=CC=C1
- O2 (MNXM735438; chebi:15379), O2, charge 0, SMILES O=O
- acetophenone (MNXM1719; chebi:27632), C8H8O, charge 0, SMILES CC(=O)C1=CC=CC=C1
- NAD(+) (MNXM8; chebi:57540), C21H26N7O14P2, charge -1, SMILES NC(=O)C1=CC=C[N+]([C@@H]2O[C@H](COP(=O)([O-])OP(=O)([O-])OC[C@H]3O[C@@H](N4C=NC5=C4N=CN=C5N)[C@H](O)[C@@H]3O)[C@@H](O)[C@H]2O)=C1
- H2O (WATER; mnx:WATER), H2O, charge 0, SMILES [H]O[H]

The same reaction in each source database:
- KEGG: (S)-1-Phenylethanol + Oxygen + NADH + H+ <=> Acetophenone + NAD+ + 2 H2O
- ModelSEED: NADH + O2 + H+ + (S)-1-Phenylethanol = 2 H2O + NAD + Acetophenone

Names: R05426; naphthalene 1,2-dioxygenase
EC numbers: 1.14.12.12 (naphthalene 1,2-dioxygenase)
Source identifiers: KEGG R05426, ModelSEED rxn11657
MetaNetX MNXR109574
